Calcium (part 3 of 4)
Mus musculus, Comparative Toxicogenomics Database, MeSH D002118

- 4-phenylbutyric acid inhibits the reaction [[Sunitinib affects cellular calcium ion homeostasis] which results in increased abundance of Calcium], in Hepatocytes, Cell Line, Transformed, Intracellular Space (PMID 39613054)
- [9-phenanthrol affects cellular calcium ion homeostasis] which results in decreased abundance of Calcium, in Bone Marrow, Mast Cells, Cells, Cultured, Endoplasmic Reticulum (PMID 28823644)
- [9-phenanthrol affects cellular calcium ion homeostasis] which results in increased abundance of Calcium, in Bone Marrow, Mast Cells, Cells, Cultured, Cytosol (PMID 28823644)
- [9-phenanthrol affects cellular calcium ion homeostasis] which results in increased abundance of Calcium, in Microglia, Cell Line, Transformed (PMID 27246103)
- [9-phenanthrol affects cellular calcium ion homeostasis] which results in increased abundance of Calcium, in Heart Atria, Myocytes, Cardiac, Cell Line, Transformed, Intracellular Space (PMID 23831210)
- 9-phenanthrol inhibits the reaction [[acyl-ghrelin affects cellular calcium ion homeostasis] which results in increased abundance of Calcium], in Hypothalamus, Neurons, Intracellular Space (PMID 28877214)
- 9-phenanthrol promotes the reaction [[Lipopolysaccharides affects cellular calcium ion homeostasis] which results in increased abundance of Calcium], in Microglia, Cell Line, Transformed, Intracellular Space (PMID 27246103)
- ABCC8 protein affects the reaction [[Diazoxide affects cellular calcium ion homeostasis] which results in increased abundance of Calcium], in Hypothalamus, Neurons, Intracellular Space (PMID 28877214)
- ABCC8 protein affects the reaction [Glyburide inhibits the reaction [[acyl-ghrelin affects cellular calcium ion homeostasis] which results in increased abundance of Calcium]], in Hypothalamus, Neurons, Intracellular Space (PMID 28877214)
- Acetylcysteine inhibits the reaction [[3-Pyridinecarboxylic acid, 1,4-dihydro-2,6-dimethyl-5-nitro-4-(2-(trifluoromethyl)phenyl)-, Methyl ester affects cellular calcium ion homeostasis] which results in increased abundance of Calcium], in Hippocampus, Mitochondria (PMID 37308051)
- Acetylcysteine inhibits the reaction [[Sodium Azide affects cellular calcium ion homeostasis] which results in increased abundance of Calcium], in Cerebral Cortex, Pyramidal Cells, Cells, Cultured, Intracellular Space (PMID 28876976)
- [Aconitine affects cellular calcium ion homeostasis] which results in increased abundance of Calcium, in Hippocampus, Neurons, Cell Line, Mitochondria (PMID 37506855)
- [[Aconitine co-treated with Spermine] affects cellular calcium ion homeostasis] which results in increased abundance of Calcium, in Hippocampus, Neurons, Cell Line, Mitochondria (PMID 37506855)
- [Acrylamide affects cellular calcium ion homeostasis] which results in increased abundance of Calcium, in Neurons, Cell Line, Intracellular Space (PMID 37353096)
- [acyl-ghrelin affects cellular calcium ion homeostasis] which results in increased abundance of Calcium, in Hypothalamus, Neurons, Intracellular Space (PMID 28877214)
- [Adenosine Triphosphate affects cellular calcium ion homeostasis] which results in increased import of Calcium, in Microglia, Cell Line, Transformed (PMID 17437542)
- [Adenosine Triphosphate affects cellular calcium ion homeostasis] which results in increased import of Calcium, in Microglia, Cells, Cultured (PMID 17437542)
- [[Adenosine Triphosphate results in increased activity of TRPC3 protein] which affects cellular calcium ion homeostasis] which results in increased abundance of Calcium, in HEK293 Cells, Intracellular Space (PMID 19289841)
- [[Adenosine Triphosphate results in increased activity of TRPC5 protein] which affects cellular calcium ion homeostasis] which results in increased abundance of Calcium, in HEK293 Cells, Intracellular Space (PMID 19289841)
- [[Adenosine Triphosphate results in increased activity of TRPC6 protein] which affects cellular calcium ion homeostasis] which results in increased abundance of Calcium, in HEK293 Cells, Intracellular Space (PMID 19289841)
- [[Adenosine Triphosphate results in increased activity of TRPC7 protein] which affects cellular calcium ion homeostasis] which results in increased abundance of Calcium, in HEK293 Cells, Intracellular Space (PMID 19289841)
- [AICA ribonucleotide affects cellular calcium ion homeostasis] which results in increased abundance of Calcium, in Hypothalamus, Neurons, Intracellular Space (PMID 28877214)
- [arsenite affects cellular calcium ion homeostasis] which results in increased abundance of Calcium, in Myoblasts, Cytosol (PMID 35964836)
- [arsenite affects cellular calcium ion homeostasis] which results in increased abundance of Calcium, in Myoblasts, Mitochondria (PMID 35964836)
- [arsenite affects cellular calcium ion homeostasis] which results in increased abundance of Calcium, in Myoblasts, Cell Line (PMID 37659621)
- [[arsenite co-treated with Caffeine] affects cellular calcium ion homeostasis] which results in increased abundance of Calcium, in Myoblasts, Cytosol (PMID 35964836)
- [[arsenite co-treated with Caffeine] affects cellular calcium ion homeostasis] which results in increased abundance of Calcium, in Myoblasts, Mitochondria (PMID 35964836)
- benzyloxycarbonylleucyl-leucyl-leucine aldehyde inhibits the reaction [[Acrylamide affects cellular calcium ion homeostasis] which results in increased abundance of Calcium], in Neurons, Cell Line, Intracellular Space (PMID 37353096)
- [bisphenol A affects cellular calcium ion homeostasis] which results in decreased abundance of Calcium, in Myocytes, Cardiac, Cells, Cultured (PMID 31566189)
- [Cadmium affects cellular calcium ion homeostasis] which results in increased abundance of Calcium, in Cerebral Cortex, Astrocytes, Cells, Cultured (PMID 26248512)
- [Cadmium affects cellular calcium ion homeostasis] which results in increased abundance of Calcium, in Kidney Tubules, Epithelial Cells (PMID 36983052)
- [Cadmium affects cellular calcium ion homeostasis] which results in increased abundance of Calcium, in Skin, Fibroblasts, Cells, Cultured, Intracellular Space (PMID 27147508)
- CALB1 protein inhibits the reaction [[cupric chloride affects cellular calcium ion homeostasis] which results in increased abundance of Calcium], in Dopaminergic Neurons, Cell Line, Transformed (PMID 37981210)
- [Capsaicin affects cellular calcium ion homeostasis] which results in increased abundance of Calcium, in Myoblasts, Cell Line, Transformed (PMID 39800145)
- [Capsaicin affects cellular calcium ion homeostasis] which results in increased abundance of Calcium, in Muscle, Skeletal, Intracellular Space (PMID 39800145)
- [[Carbachol results in increased activity of TRPC1 protein] which affects cellular calcium ion homeostasis] which results in increased abundance of Calcium, in HEK293 Cells, Intracellular Space (PMID 19289841)
- [[Carbachol results in increased activity of TRPC2 protein] which affects cellular calcium ion homeostasis] which results in increased abundance of Calcium, in HEK293 Cells, Intracellular Space (PMID 19289841)
- [[Carbachol results in increased activity of TRPC3 protein] which affects cellular calcium ion homeostasis] which results in increased abundance of Calcium, in HEK293 Cells, Intracellular Space (PMID 19289841)
- [[Carbachol results in increased activity of TRPC4 protein] which affects cellular calcium ion homeostasis] which results in increased abundance of Calcium, in HEK293 Cells, Intracellular Space (PMID 19289841)
- CDN1163 inhibits the reaction [[cyclopiazonic acid affects cellular calcium ion homeostasis] which results in increased abundance of Calcium], in Neurons, Cell Line, Tumor, Intracellular Space (PMID 37429421)
- Choline inhibits the reaction [[acyl-ghrelin affects cellular calcium ion homeostasis] which results in increased abundance of Calcium], in Hypothalamus, Neurons, Intracellular Space (PMID 28877214)
- [Clioquinol affects cellular calcium ion homeostasis] which results in increased abundance of Calcium, in Hippocampus, Cell Line, Transformed, Intracellular Space (PMID 33511738)
- [Clioquinol affects cellular calcium ion homeostasis] which results in increased abundance of Calcium, in Microglia, Cell Line, Transformed, Intracellular Space (PMID 33511738)
- [clothianidin affects cellular calcium ion homeostasis] which results in increased abundance of Calcium, in Somatosensory Cortex, Neurons (PMID 35264496)
- [[clothianidin affects cellular calcium ion homeostasis] which results in increased abundance of Calcium] which results in increased neuronal signal transduction, in Somatosensory Cortex, Neurons (PMID 35264496)
- [Cobalt-60 affects cellular calcium ion homeostasis] which results in increased abundance of Calcium, in Macrophages, Cell Line, Tumor, Intracellular Space (PMID 37702290)
- [Colforsin affects cellular calcium ion homeostasis] which results in increased abundance of Calcium, in Hypothalamus, Neurons, Intracellular Space (PMID 28877214)
- coomassie Brilliant Blue inhibits the reaction [1-palmitoyl-2-lysophosphatidylcholine promotes the reaction [[3'-O-(4-benzoyl)benzoyladenosine 5'-triphosphate affects cellular calcium ion homeostasis] which results in increased import of Calcium]], in Microglia, Cell Line, Transformed (PMID 17437542)
- coomassie Brilliant Blue inhibits the reaction [1-palmitoyl-2-lysophosphatidylcholine promotes the reaction [[3'-O-(4-benzoyl)benzoyladenosine 5'-triphosphate affects cellular calcium ion homeostasis] which results in increased import of Calcium]], in Microglia, Cells, Cultured (PMID 17437542)
- coomassie Brilliant Blue inhibits the reaction [1-palmitoyl-2-lysophosphatidylcholine promotes the reaction [[Adenosine Triphosphate affects cellular calcium ion homeostasis] which results in increased import of Calcium]], in Microglia, Cell Line, Transformed (PMID 17437542)
- coomassie Brilliant Blue inhibits the reaction [1-palmitoyl-2-lysophosphatidylcholine promotes the reaction [[Adenosine Triphosphate affects cellular calcium ion homeostasis] which results in increased import of Calcium]], in Microglia, Cells, Cultured (PMID 17437542)
- [cupric chloride affects cellular calcium ion homeostasis] which results in increased abundance of Calcium, in Dopaminergic Neurons, Cell Line, Transformed (PMID 37981210)
- [cyclopiazonic acid affects cellular calcium ion homeostasis] which results in increased abundance of Calcium, in Neurons, Cell Line, Tumor, Intracellular Space (PMID 37429421)
- [Dexamethasone affects cellular calcium ion homeostasis] which results in decreased abundance of Calcium, in 3T3-L1 Cells, Adipocytes, Mitochondria (PMID 37337224)
- [Diazoxide affects cellular calcium ion homeostasis] which results in increased abundance of Calcium, in Hypothalamus, Neurons, Intracellular Space (PMID 28877214)
- [Diazoxide affects cellular calcium ion homeostasis] which results in increased abundance of Calcium, in Microglia, Cell Line, Transformed, Intracellular Space (PMID 27246103)
- Diazoxide inhibits the reaction [[Lipopolysaccharides affects cellular calcium ion homeostasis] which results in increased abundance of Calcium], in Microglia, Cell Line, Transformed, Intracellular Space (PMID 27246103)
- dorsomorphin inhibits the reaction [[acyl-ghrelin affects cellular calcium ion homeostasis] which results in increased abundance of Calcium], in Hypothalamus, Neurons, Intracellular Space (PMID 28877214)
- dorsomorphin inhibits the reaction [[Colforsin affects cellular calcium ion homeostasis] which results in increased abundance of Calcium], in Hypothalamus, Neurons, Intracellular Space (PMID 28877214)
- dorsomorphin inhibits the reaction [[Oligomycins affects cellular calcium ion homeostasis] which results in increased abundance of Calcium], in Hypothalamus, Neurons, Intracellular Space (PMID 28877214)
- dorsomorphin inhibits the reaction [tianhuang inhibits the reaction [[Dexamethasone affects cellular calcium ion homeostasis] which results in decreased abundance of Calcium]], in 3T3-L1 Cells, Adipocytes, Mitochondria (PMID 37337224)
- [[EDN1 protein co-treated with AGT protein] affects cellular calcium ion homeostasis] which results in increased abundance of Calcium, in Blood Vessels, Myocytes, Smooth Muscle (PMID 39226116)
- Egtazic Acid inhibits the reaction [[1-palmitoyl-2-lysophosphatidylcholine affects cellular calcium ion homeostasis] which results in increased import of Calcium], in Microglia, Cell Line, Transformed (PMID 17437542)
- ERO1A protein affects the reaction [[arsenite affects cellular calcium ion homeostasis] which results in increased abundance of Calcium], in Myoblasts, Mitochondria (PMID 35964836)
- ERO1A protein affects the reaction [[arsenite affects cellular calcium ion homeostasis] which results in increased abundance of Calcium], in Myoblasts, Cell Line (PMID 37659621)
- [[ERO1A protein affects the susceptibility to arsenite] which affects cellular calcium ion homeostasis] which affects the abundance of Calcium, in Myoblasts, Cytosol (PMID 35964836)
- ethyl-1-(4-(2*3*3-trichloroacrylamide)phenyl)-5-(trifluoromethyl)-1H-pyrazole-4-carboxylate inhibits the reaction [[[1-oleoyl-2-acetylglycerol results in increased activity of TRPC3 protein] which affects cellular calcium ion homeostasis] which results in increased abundance of Calcium], in HEK293 Cells, Intracellular Space (PMID 19289841)
- ethyl-1-(4-(2*3*3-trichloroacrylamide)phenyl)-5-(trifluoromethyl)-1H-pyrazole-4-carboxylate inhibits the reaction [[[Adenosine Triphosphate results in increased activity of TRPC3 protein] which affects cellular calcium ion homeostasis] which results in increased abundance of Calcium], in HEK293 Cells, Intracellular Space (PMID 19289841)
- ethyl-1-(4-(2*3*3-trichloroacrylamide)phenyl)-5-(trifluoromethyl)-1H-pyrazole-4-carboxylate inhibits the reaction [[[Carbachol results in increased activity of TRPC3 protein] which affects cellular calcium ion homeostasis] which results in increased abundance of Calcium], in HEK293 Cells, Intracellular Space (PMID 19289841)
- ethyl-1-(4-(2*3*3-trichloroacrylamide)phenyl)-5-(trifluoromethyl)-1H-pyrazole-4-carboxylate inhibits the reaction [[[Uridine Triphosphate results in increased activity of TRPC3 protein] which affects cellular calcium ion homeostasis] which results in increased abundance of Calcium], in HEK293 Cells, Intracellular Space (PMID 19289841)
- ethyl 6-(N-(2-chloro-4-fluorophenyl)sulfamoyl)cyclohex-1-ene-1-carboxylate inhibits the reaction [[Lipopolysaccharides affects cellular calcium ion homeostasis] which results in increased abundance of Calcium], in Microglia, Cell Line, Transformed, Intracellular Space (PMID 27246103)
- [Flufenamic Acid affects cellular calcium ion homeostasis] which results in increased abundance of Calcium, in Heart Atria, Myocytes, Cardiac, Cell Line, Transformed, Intracellular Space (PMID 23831210)
- Flufenamic Acid inhibits the reaction [[acyl-ghrelin affects cellular calcium ion homeostasis] which results in increased abundance of Calcium], in Hypothalamus, Neurons, Intracellular Space (PMID 28877214)
- gadolinium chloride affects the reaction [[[1-palmitoyl-2-lysophosphatidylcholine results in increased susceptibility to Adenosine Triphosphate] which affects cellular calcium ion homeostasis] which results in increased import of Calcium], in Microglia, Cell Line, Transformed (PMID 17437542)
- gadolinium chloride affects the reaction [[Adenosine Triphosphate affects cellular calcium ion homeostasis] which results in increased import of Calcium], in Microglia, Cell Line, Transformed (PMID 17437542)
- gadolinium chloride inhibits the reaction [[1-palmitoyl-2-lysophosphatidylcholine affects cellular calcium ion homeostasis] which results in increased import of Calcium], in Microglia, Cell Line, Transformed (PMID 17437542)
- gamma-Aminobutyric Acid inhibits the reaction [[acyl-ghrelin affects cellular calcium ion homeostasis] which results in increased abundance of Calcium], in Hypothalamus, Neurons, Intracellular Space (PMID 28877214)
- ginsenoside Re inhibits the reaction [[3-Pyridinecarboxylic acid, 1,4-dihydro-2,6-dimethyl-5-nitro-4-(2-(trifluoromethyl)phenyl)-, Methyl ester affects cellular calcium ion homeostasis] which results in increased abundance of Calcium], in Hippocampus, Mitochondria (PMID 37308051)
- [Glucose affects cellular calcium ion homeostasis] which results in increased abundance of Calcium, in Insulin-Secreting Cells, Cell Line, Intracellular Space (PMID 31054273)
- [Glyburide affects cellular calcium ion homeostasis] which results in decreased abundance of Calcium, in Microglia, Cell Line, Transformed, Intracellular Space (PMID 27246103)
- Glyburide inhibits the reaction [[acyl-ghrelin affects cellular calcium ion homeostasis] which results in increased abundance of Calcium], in Hypothalamus, Neurons, Intracellular Space (PMID 28877214)
- Glyburide promotes the reaction [[Lipopolysaccharides affects cellular calcium ion homeostasis] which results in increased abundance of Calcium], in Microglia, Cell Line, Transformed, Intracellular Space (PMID 27246103)
- [Harmaline affects cellular calcium ion homeostasis] which results in decreased abundance of Calcium, in Medium Spiny Neurons (PMID 37838252)
- [intybin affects cellular calcium ion homeostasis] which results in increased abundance of Calcium, in Neuroglia, Cell Line, Tumor, Intracellular Space (PMID 28011163)
- [Ionomycin affects cellular calcium ion homeostasis] which results in increased abundance of Calcium, in Bone Marrow, Mast Cells, Cells, Cultured, Cytosol (PMID 28823644)
- lanthanum chloride affects the reaction [[[1-palmitoyl-2-lysophosphatidylcholine results in increased susceptibility to Adenosine Triphosphate] which affects cellular calcium ion homeostasis] which results in increased import of Calcium], in Microglia, Cell Line, Transformed (PMID 17437542)
- lanthanum chloride affects the reaction [[Adenosine Triphosphate affects cellular calcium ion homeostasis] which results in increased import of Calcium], in Microglia, Cell Line, Transformed (PMID 17437542)
- lanthanum chloride inhibits the reaction [[1-palmitoyl-2-lysophosphatidylcholine affects cellular calcium ion homeostasis] which results in increased import of Calcium], in Microglia, Cell Line, Transformed (PMID 17437542)
- [[lead acetate results in increased abundance of Lead] which affects cellular calcium ion homeostasis] which results in increased abundance of Calcium, in Kidney Tubules, Collecting, Cell Line, Transformed, Intracellular Space (PMID 39153536)
- [LEP protein mutant form affects cellular calcium ion homeostasis] which results in increased abundance of Calcium, in Myocytes, Cardiac, Intracellular Space (PMID 38906502)
- [lipopolysaccharide, Escherichia coli O111 B4 affects cellular calcium ion homeostasis] which results in increased abundance of Calcium, in CA1 Region, Hippocampal, Neurons (PMID 36804394)
- lipopolysaccharide, Escherichia coli O111 B4 affects the reaction [[PINK1 protein affects cellular calcium ion homeostasis] which affects the abundance of Calcium], in CA1 Region, Hippocampal, Neurons (PMID 36804394)
- [Lipopolysaccharides affects cellular calcium ion homeostasis] which results in increased abundance of Calcium, in Microglia, Cell Line, Transformed, Intracellular Space (PMID 27246103)
- Losartan inhibits the reaction [[[EDN1 protein co-treated with AGT protein] affects cellular calcium ion homeostasis] which results in increased abundance of Calcium], in Blood Vessels, Myocytes, Smooth Muscle (PMID 39226116)
- [Meglumine affects cellular calcium ion homeostasis] which results in increased abundance of Calcium, in Heart Atria, Myocytes, Cardiac, Cell Line, Transformed, Intracellular Space (PMID 23831210)
- MIAT affects the reaction [[pirarubicin affects cellular calcium ion homeostasis] which results in increased abundance of Calcium], in Myocytes, Cardiac, Cell Line, Transformed, Intracellular Space (PMID 37471631)
- MIAT protein promotes the reaction [[pirarubicin affects cellular calcium ion homeostasis] which results in increased abundance of Calcium], in Myocytes, Cardiac, Cell Line, Transformed, Intracellular Space (PMID 37471631)
- Mibefradil inhibits the reaction [[acyl-ghrelin affects cellular calcium ion homeostasis] which results in increased abundance of Calcium], in Hypothalamus, Neurons, Intracellular Space (PMID 28877214)
- Mifepristone inhibits the reaction [[bisphenol A affects cellular calcium ion homeostasis] which results in decreased abundance of Calcium], in Myocytes, Cardiac, Cells, Cultured (PMID 31566189)
- Mifepristone inhibits the reaction [[octylphenol affects cellular calcium ion homeostasis] which results in decreased abundance of Calcium], in Myocytes, Cardiac, Cells, Cultured (PMID 31566189)
- Mifepristone inhibits the reaction [[Progesterone affects cellular calcium ion homeostasis] which results in decreased abundance of Calcium], in Myocytes, Cardiac, Cells, Cultured (PMID 31566189)
- MIR129-1 affects the reaction [MIAT affects the reaction [[pirarubicin affects cellular calcium ion homeostasis] which results in increased abundance of Calcium]], in Myocytes, Cardiac, Cell Line, Transformed, Intracellular Space (PMID 37471631)
- MIR129-1 affects the reaction [[pirarubicin affects cellular calcium ion homeostasis] which results in increased abundance of Calcium], in Myocytes, Cardiac, Cell Line, Transformed, Intracellular Space (PMID 37471631)
- N-(2-(4-bromocinnamylamino)ethyl)-5-isoquinolinesulfonamide inhibits the reaction [[acyl-ghrelin affects cellular calcium ion homeostasis] which results in increased abundance of Calcium], in Hypothalamus, Neurons, Intracellular Space (PMID 28877214)
- N-acetyltryptophan inhibits the reaction [[Cobalt-60 affects cellular calcium ion homeostasis] which results in increased abundance of Calcium], in Macrophages, Cell Line, Tumor, Intracellular Space (PMID 37702290)
- Nickel inhibits the reaction [[acyl-ghrelin affects cellular calcium ion homeostasis] which results in increased abundance of Calcium], in Hypothalamus, Neurons, Intracellular Space (PMID 28877214)
- NPS R-467 inhibits the reaction [[Cadmium affects cellular calcium ion homeostasis] which results in increased abundance of Calcium], in Kidney Tubules, Epithelial Cells (PMID 36983052)
- [O-1602 compound affects cellular calcium ion homeostasis] which results in increased abundance of Calcium, in Insulin-Secreting Cells, Cell Line, Intracellular Space (PMID 31054273)
- O-1602 compound promotes the reaction [[Glucose affects cellular calcium ion homeostasis] which results in increased abundance of Calcium], in Insulin-Secreting Cells, Cell Line, Intracellular Space (PMID 31054273)
- [octylphenol affects cellular calcium ion homeostasis] which results in decreased abundance of Calcium, in Myocytes, Cardiac, Cells, Cultured (PMID 31566189)
- [Oligomycins affects cellular calcium ion homeostasis] which results in increased abundance of Calcium, in Hypothalamus, Neurons, Intracellular Space (PMID 28877214)
- Oxalic Acid affects the reaction [[[lead acetate results in increased abundance of Lead] which affects cellular calcium ion homeostasis] which results in increased abundance of Calcium], in Kidney Tubules, Collecting, Cell Line, Transformed, Intracellular Space (PMID 39153536)
- [Oxalic Acid affects the reaction [[[lead acetate results in increased abundance of Lead] which affects cellular calcium ion homeostasis] which results in increased abundance of Calcium]] which results in increased secretion of Calcium Oxalate, in Kidney Tubules, Collecting, Cell Line, Transformed, Extracellular Fluid (PMID 39153536)
- [PINK1 protein affects cellular calcium ion homeostasis] which affects the abundance of Calcium, in CA1 Region, Hippocampal, Neurons (PMID 36804394)
- PINK1 protein affects the reaction [[lipopolysaccharide, Escherichia coli O111 B4 affects cellular calcium ion homeostasis] which results in increased abundance of Calcium], in CA1 Region, Hippocampal, Neurons (PMID 36804394)
- [pirarubicin affects cellular calcium ion homeostasis] which results in increased abundance of Calcium, in Myocytes, Cardiac, Cell Line, Transformed, Intracellular Space (PMID 37471631)
- [Platelet Activating Factor affects cellular calcium ion homeostasis] which results in increased import of Calcium, in Microglia, Cell Line, Transformed (PMID 17437542)
- [Progesterone affects cellular calcium ion homeostasis] which results in decreased abundance of Calcium, in Myocytes, Cardiac, Cells, Cultured (PMID 31566189)
- Ruthenium Red inhibits the reaction [tianhuang inhibits the reaction [[Dexamethasone affects cellular calcium ion homeostasis] which results in decreased abundance of Calcium]], in 3T3-L1 Cells, Adipocytes, Mitochondria (PMID 37337224)
- Ryanodine inhibits the reaction [[arsenite affects cellular calcium ion homeostasis] which results in increased abundance of Calcium], in Myoblasts, Cytosol (PMID 35964836)
- Ryanodine inhibits the reaction [[arsenite affects cellular calcium ion homeostasis] which results in increased abundance of Calcium], in Myoblasts, Mitochondria (PMID 35964836)
